tripartite motif-containing protein 33
KEGG ortholog K08883
Symbol: TRIM33, TIF1G
EC: 2.3.2.27

## Diseases
Developmental dysplasia of the hip (H02816)

## Functional classification
KEGG Orthology (KO) > Brite Hierarchies > Protein families: metabolism > Protein kinases
KEGG Orthology (KO) > Brite Hierarchies > Protein families: genetic information processing > Ubiquitin system
Enzymes > 2. Transferases > 2.3  Acyltransferases > 2.3.2  Aminoacyltransferases > 2.3.2.27  RING-type E3 ubiquitin transferase
Protein kinases > Serine/threonine kinases: Other > TIF1 family [OT]
Ubiquitin system > Ubiquitin ligases (E3) > Single Ring-finger type E3 > TRIM/RBCC proteins

## Genes in model organisms
Homo sapiens (human): TRIM33
Mus musculus (house mouse): Trim33
Drosophila melanogaster (fruit fly): bon
Rattus norvegicus (rat): Trim33
Danio rerio (zebrafish): trim33

## References
He W et al. Hematopoiesis controlled by distinct TIF1gamma and Smad4 branches of the TGFbeta pathway. Cell 125:929-41 (2006) doi:10.1016/j.cell.2006.03.045
